Pathway figure: Metabolic pathway for the production of free fatty acids (FFAs) via fatty acid elongation cycle and reversed Beta-oxidation cycle
Paper: Toward glycerol biorefinery: metabolic engineering for the production of biofuels and chemicals from glycerol. Zhen Chen, et al. Biotechnol Biofuels. 2016;9:205. PMC5048440, F4

Caption: Metabolic pathway for the production of free fatty acids (FFAs) via fatty acid elongation cycle and reversed β-oxidation cycle. Strategies used to increase the yield of FFAs include (1) enhancement of precursor supply by overexpression of acetyl-CoA carboxylase (ACC); (2) repression of FFAs consumption via the deletion of acyl-CoA synthetase (fadD); (3) enhancement of fatty acid elongation cycle via the overexpression of (3R)-hydroxymyristoyl-ACP dehydrase (fabZ); (4) enhancement of NADPH generation via the overexpression of NAD kinase (nadK) and membrane-bound transhydrogenase (pntAB). ACC acetyl-CoA carboxylase; fabZ: (3R)-hydroxymyristoyl-ACP dehydrase; fadA, thiolase; fadB, functional hydroxyacyl-CoA dehydrogenase and enoyl-CoA hydratase; fadD: acyl-CoA synthetase; nadK NAD kinase; pntAB membrane-bound transhydrogenase; TE thioesterase; ydiO, enoyl-CoA reductase
